Category: Fetal Alcohol Spectrum Disorders
Organism: Homo sapiens
Source: DisGeNet, disease

Members (11):
BCL2, BPIFA1, CAT, CHL1, GABPA, NOS1, OTX2, PDGFRA, PIK3CA, SLITRK2, SRF